MNXR103469: RE0690

Reaction: Spermidine dialdehyde + NH4(+) + H2O2 = N-(3-aminopropyl)-4-aminobutanal + O2 + H2O
Mass and charge balanced.
Compounds:
- Spermidine dialdehyde (MNXM162776; biggM:CE1943), C7H14NO2, charge 1, SMILES O=CCCC[NH2+]CCC=O
- NH4(+) (MNXM729302; chebi:28938), H4N, charge 1, SMILES [H][N+]([H])([H])[H]
- H2O2 (MNXM732620; chebi:16240), H2O2, charge 0, SMILES [H]OO[H]
- N-(3-aminopropyl)-4-aminobutanal (MNXM5830; chebi:58869), C7H18N2O, charge 2, SMILES [NH3+]CCC[NH2+]CCCC=O
- O2 (MNXM735438; chebi:15379), O2, charge 0, SMILES O=O
- H2O (WATER; mnx:WATER), H2O, charge 0, SMILES [H]O[H]

The same reaction in each source database:
- BiGG RE0690C (RE0690): Hydrogen peroxide + Ammonium + Spermidine dialdehyde = H2O H2O + O2 O2 + Spermidine monoaldehyde 2
- BiGG RE0690E (RE0690): Hydrogen peroxide + Ammonium + Spermidine dialdehyde = H2O H2O + O2 O2 + Spermidine monoaldehyde 2
- BiGG RE0690X (RE0690): Hydrogen peroxide + Ammonium + Spermidine dialdehyde = H2O H2O + O2 O2 + Spermidine monoaldehyde 2
- VMH RE0690C: Water + O2 + spermidine monoaldehyde 2 => Hydrogen peroxide + Ammonium + spermidine dialdehyde
- VMH RE0690E: Water + O2 + spermidine monoaldehyde 2 => Ammonium + Hydrogen peroxide + spermidine dialdehyde
- VMH RE0690X: O2 + Water + spermidine monoaldehyde 2 => Hydrogen peroxide + Ammonium + spermidine dialdehyde
